# Pirlindole (INN)
KEGG drug D08392
Also called: Pyrazidol (TN)

[Properties]
* Formula: C15H18N2
* Exact mass: 226.1470
* Mol weight: 226.32

[Efficacy]
* Antidepressant, Monoamine oxidase A (MAO-A) inhibitor

[Targets]
* MAOA

[Pathways of the targets]
* Glycine, serine and threonine metabolism (hsa00260)
* Arginine and proline metabolism (hsa00330)
* Histidine metabolism (hsa00340)
* Tyrosine metabolism (hsa00350)
* Phenylalanine metabolism (hsa00360)
* Tryptophan metabolism (hsa00380)
* Drug metabolism - cytochrome P450 (hsa00982)
* Serotonergic synapse (hsa04726)
* Dopaminergic synapse (hsa04728)

[Class]
* Neuropsychiatric agent
* DG01568  MAO inhibitor
* DG01558  Monoamine oxidase A inhibitor

[Classification]
* Drug groups > Neuropsychiatric agent > DG01568  MAO inhibitor > DG01558  Monoamine oxidase A inhibitor > DG01277  Pirlindole
* Target-based classification of drugs > Enzymes > Oxidoreductases (EC1) > Amine oxidases > MAOA

[Comment]
* Chemical structure group: DG01277

[Cross-references]
* CAS: 60762-57-4
* PubChem: 96025078
* LigandBox: D08392
* NIKKAJI: J18.441A
